Organism: Escherichia coli K-12
EC: 2.7.2.15

Function
Involved in kinase activity. ATP + propanoate = ADP + propanoyl phosphate.

Reactions catalysed
Adenosine diphosphate + propanoyl phosphate => Adenosine triphosphate + Propionic acid

Enzyme or complex: propionate kinase  (Propionate kinase, tdcD, UniProt P11868)